Regulon: ArgR regulon
Organism: Bifidobacterium gallicum DSM 20093
Source: RegPrecise 3
Regulator type: Transcription factor
Regulation mode: repressor (activator)
Size: 13 genes in 3 operons
Method: comparative genomics reconstruction; positions are relative to the first gene's start codon
Biological process: Arginine biosynthesis
Effector: Arginine
Regulator family: ArgR
Regulator locus tag: BIFGAL_01783
Regulog: ArgR - Bifidobacteriaceae

Regulated operons:
Operon argG-BIFGAL_01781-BIFGAL_01780-argH
  Site: ATGCATAATTATGCAG at -29 (score 5.8)
  argG (BIFGAL_01782): Argininosuccinate synthase (EC 6.3.4.5)
  BIFGAL_01781: hypothetical protein
  BIFGAL_01780: hypothetical protein
  argH (BIFGAL_01779): Argininosuccinate lyase (EC 4.3.2.1)
Operon artX-artY-artZ
  Site: ATGCTTGCTTGTGCAT at -90 (score 3.9)
  artX (BIFGAL_01041): Predicted arginine ABC transporter, substrate-binding protein
  artY (BIFGAL_01042): Predicted arginine ABC transporter, permease protein
  artZ (BIFGAL_01043): Predicted arginine ABC transporter, ATP-binding protein
Operon argC-argJ-argB-argD-argF-argR
  Site: ATGCAGTTTCATGCAT at -61 (score 4.2)
  argC (BIFGAL_01788): N-acetyl-gamma-glutamyl-phosphate reductase (EC 1.2.1.38)
  argJ (BIFGAL_01787): Glutamate N-acetyltransferase (EC 2.3.1.35) / N-acetylglutamate synthase (EC 2.3.1.1)
  argB (BIFGAL_01786): Acetylglutamate kinase (EC 2.7.2.8)
  argD (BIFGAL_01785): Acetylornithine aminotransferase (EC 2.6.1.11) / N-succinyl-L,L-diaminopimelate aminotransferase (EC 2.6.1.17)
  argF (BIFGAL_01784): Ornithine carbamoyltransferase (EC 2.1.3.3)
  argR (BIFGAL_01783): Arginine metabolism transcriptional regulator ArgR, ArgR family
